a very-long-chain (2'R)-2'-hydroxy-phytoceramide (cpd45308) in ModelSEED biochemistry

formula C41H81NO5R2, charge 0; SMILES *CCCCCCCCCCCCCCCCCCCCC[C@H](O)C(=O)N[C@@H](CO)[C@H](O)[C@H](O)CCCCCCCCCCCCCC*

MetaCyc VLC-Alpha-hydroxyphytoceramides

Formed in:
- H2O + (4R)-4-hydroxy-N-[(2R)-2-hydroxy-very-long-chain-acyl]-1-O-{[6-O-(alpha-D-mannosyl)-1D-myo-inositol-1-O-yl]hydroxyphosphoryl}sphinganine <=> H+ + D-mannosyl-1D-myo-inositol (1)-monophosphate + a very-long-chain (2'R)-2'-hydroxy-phytoceramide (rxn57123)
- H2O + (4R)-4-hydroxy-N-[(2R)-2-hydroxy-very-long-chain-acyl]-1-O-[hydroxy(6-O-{6-O-[(1D-myo-inositol-1-O-yl)phosphoryl]-alpha-D-mannosyl}-1D-myo-inositol-1-O-yl)hydroxyphosphoryl]sphinganine <=> H+ + phosphoinositol-beta-mannoside-phosphoinositol + a very-long-chain (2'R)-2'-hydroxy-phytoceramide (rxn58956)
- O2 + 2 H+ + 2 FERROCYTOCHROME-B5 + a very-long-chain phytoceramide <=> H2O + 2 FERRICYTOCHROME-B5 + a very-long-chain (2'R)-2'-hydroxy-phytoceramide (rxn59887)
- H2O + IPC <=> H+ + Inositol 1-phosphate + a very-long-chain (2'R)-2'-hydroxy-phytoceramide (rxn60071)
Consumed in:
- H2O + a very-long-chain (2'R)-2'-hydroxy-phytoceramide <=> a very-long-chain (2R)-2-hydroxy fatty acid + a phytosphingosine (rxn59062)
- L-1-phosphatidyl-inositols + a very-long-chain (2'R)-2'-hydroxy-phytoceramide <=> 1,2-Diacyl-sn-glycerol + IPC (rxn59963)